Olfr504 (MGI:MGI:3030338)
Organism: Mus musculus
Type: Gene Ontology causal activity model

Annotated activities:
- Or56b1b acts causally upstream of or within G protein-coupled receptor signaling pathway [sequence alignment: PMID 14611657]
- Or56b1b acts causally upstream of or within sensory perception of smell [sequence alignment: PMID 14611657]
- Or56b1b has olfactory receptor activity [sequence alignment: PMID 14611657]
Other statements:
- Or56b1b (located in membrane) [sequence alignment: PMID 14611657]